DAPK3 (death-associated protein kinase 3)
Signalling relations curated in SPIKE. Organism: Homo sapiens.

Member of: Dapk (family)
Upstream: DAPK1 activates (+) DAPK3 by phosphorylation [Shani 2004, PMID 15367680]
Upstream: GAIT complex inhibits (-) DAPK3 by translational regulation [Mukhopadhyay 2008, PMID 18995835]
Upstream: DAPK3 activates (+) DAPK3 by phosphorylation [Graves 2005, PMID 15611134]
Upstream: ROCK1 activates (+) DAPK3 by phosphorylation [Hagerty 2007, PMID 17158456]
Upstream: ULK1 activates (+) DAPK3 by physical interaction. Drosophila Atg1 (Ulk1 homolog) phosphorylates Sqa, a proposed functional homolog of ZIPk, so presumably, Ulk1 phosphorylates ZIPk on the conserved site to activate it, but this has not yet been shown directly [Tang 2011, PMID 21169990]
Downstream: DAPK3 inhibits (-) RPL13A by phosphorylation [Mukhopadhyay 2008, PMID 18995835]
Downstream: DAPK3 activates (+) MYL9 by phosphorylation [Niiro 2001, PMID 11384979]
Downstream: DAPK3 activates (+) NR3C1 by dephosphorylation [Leister 2008, PMID 18084323]
Downstream: DAPK3 activates (+) PPP1R14A by dephosphorylation [MacDonald 2001, PMID 11287002]
Downstream: DAPK3 inhibits (-) PPP1R12A by phosphorylation [MacDonald 2001, PMID 11226254]
Downstream: DAPK3 activates (+) AR by physical interaction [Leister 2008, PMID 18084323]
Downstream: DAPK3 activates (+) DAPK3 by phosphorylation [Graves 2005, PMID 15611134]
Downstream: DAPK3 activates (+) Autophagy by indirect [Shani 2004, PMID 15367680]
Downstream: DAPK3 activates (+) CDKN1A by phosphorylation. phosphorylation increases protein half life [Burch 2004, PMID 15001356]
Downstream: DAPK3 activates (+) RLC (nonmuscle) by phosphorylation, acting on MYL12A. Ser 19 and Thr20 [Komatsu 2004, PMID 15096528] [Murata-Hori 1999, PMID 10356987] [Murata-Hori 2001, PMID 11781833]
Downstream: DAPK3 activates (+) RLC (muscle) by phosphorylation, acting on MYL5 [Niiro 2001, PMID 11384979]
Interacts with: DAXX (Y2H) [PMID 12917339, 17145710]; DAPK1 [PMID 18239682]; GRB2 (Y2H) [PMID 17145710]; PWAR4 [PMID 12917339]